Curated chemical-gene interactions, Comparative Toxicogenomics Database
Organism: Rattus norvegicus

Effects on cell and tissue processes:
- the compound results in increased negative regulation of cell population proliferation, in Neuroglia, Cell Line, Tumor (PMID 32668280)

Compound: 4-chloro-N-(2-((5-trifluoromethyl-2-pyridyl)sulfonyl)ethyl)benzamide (MeSH C547957)
